Ptgs2, prostaglandin-endoperoxide synthase 2 (Mus musculus)
===========================================================

Lipid-related gene in the LIPID MAPS Proteome Database (LMP000816). Gene ID 19225. UniProt Q05769.

Synonyms: COX2; Cox-2; PGHS-2; PHS-2; Pghs2; TIS10
Alternate names: prostaglandin G/H synthase 2; PES-2; PHS II; gripghs; PGH synthase 2; cyclooxygenase 2; cyclooxygenase-2; prostaglandin H2 synthase 2; glucocorticoid-regulated inflammatory cyclooxygenase; macrophage activation-associated marker protein P71/73
Map Location: 1 H1 1 63.84 cM
EC Number: 1.14.99.1
Catalytic Activity: Arachidonate + AH(2) + 2 O(2) = prostaglandin H(2) + A + H(2)O. {ECO:0000269 PubMed:12925531, ECO:0000269 PubMed:20463020, ECO:0000269 PubMed:20810665, ECO:0000269 PubMed:21489986}.
Cofactor: Name=heme b; Xref=ChEBI:CHEBI:60344; Evidence={ECO:0000269 PubMed:12925531, ECO:0000269 PubMed:20463020, ECO:0000269 PubMed:8967954}; Note=Binds 1 heme b (iron(II)-protoporphyrin IX) group per subunit. {ECO:0000269 PubMed:12925531, ECO:0000269 PubMed:20463020, ECO:0000269 PubMed:8967954};
Disruption Phenotype: Mutant mice exhibit defects in colonic mucosal wound repair. {ECO:0000269 PubMed:22465430}.
Enzyme Regulation: Inhibited by the nonsteroidal anti-inflammatory drugs aspirin, naproxen, diclofenac, meclofenamic acid, indomethacin and their analogs. {ECO:0000269 PubMed:12925531, ECO:0000269 PubMed:20810665}.
Function: Converts arachidonate to prostaglandin H2 (PGH2), a committed step in prostanoid synthesis. Constitutively expressed in some tissues in physiological conditions, such as the endothelium, kidney and brain, and in pathological conditions, such as in cancer. PTGS2 is responsible for production of inflammatory prostaglandins. Up-regulation of PTGS2 is also associated with increased cell adhesion, phenotypic changes, resistance to apoptosis and tumor angiogenesis. In cancer cells, PTGS2 is a key step in the production of prostaglandin E2 (PGE2), which plays important roles in modulating motility, proliferation and resistance to apoptosis. {ECO:0000269 PubMed:12925531, ECO:0000269 PubMed:20463020, ECO:0000269 PubMed:20810665, ECO:0000269 PubMed:21489986, ECO:0000269 PubMed:22465430}.
Induction: By cytokines and mitogens.
Pathway: Lipid metabolism; prostaglandin biosynthesis.
Ptm: S-nitrosylation by NOS2 (iNOS) activates enzyme activity. S- nitrosylation may take place on different Cys residues in addition to Cys-526 (By similarity). {ECO:0000250}.
Similarity: Belongs to the prostaglandin G/H synthase family. {ECO:0000305}.
Similarity: Contains 1 EGF-like domain. {ECO:0000255 PROSITE- ProRule:PRU00076}.
Subcellular Location: Microsome membrane; Peripheral membrane protein. Endoplasmic reticulum membrane; Peripheral membrane protein.
Subunit: Homodimer. {ECO:0000269 PubMed:10811226, ECO:0000269 PubMed:12925531, ECO:0000269 PubMed:20463020, ECO:0000269 PubMed:21489986, ECO:0000269 PubMed:8967954}.
Tissue Specificity: Following colon injury, expressed in the wound bed mesenchyme during the first phase of repair, probably by colonic mesenchymal stem cells (at protein level). {ECO:0000269 PubMed:22465430}.
KEGG pathways: MicroRNAs in cancer; Ovarian steroidogenesis; Oxytocin signaling pathway; TNF signaling pathway
GO function: heme binding (IDA); lipid binding (IEA); metal ion binding (IEA); oxidoreductase activity, acting on single donors with incorporation of molecular oxygen, incorporation of two atoms of oxygen (IEA); peroxidase activity (IEA); prostaglandin-endoperoxide synthase activity (IDA); protein homodimerization activity (IPI)
GO process: anagen (IMP); angiogenesis (IEA); bone mineralization (ISO); brown fat cell differentiation (IMP); cellular response to ATP (IEA); cellular response to UV (IEA); cellular response to hypoxia (IEA); cellular response to mechanical stimulus (IEA); cyclooxygenase pathway (IDA); decidualization (IEA); embryo implantation (IEA); inflammatory response (IEA); keratinocyte differentiation (NAS); learning (IEA); maintenance of blood-brain barrier (IEA); memory (IEA); negative regulation of calcium ion transport (IEA); negative regulation of cell cycle (IEA); negative regulation of cell proliferation (IEA); negative regulation of smooth muscle contraction (IEA); negative regulation of synaptic transmission, dopaminergic (IEA); ovulation (IEA); positive regulation of NF-kappaB import into nucleus (IEA); positive regulation of apoptotic process (IEA); positive regulation of brown fat cell differentiation (IMP); positive regulation of cell migration involved in sprouting angiogenesis (IEA); positive regulation of fever generation (IDA); positive regulation of fibroblast growth factor production (IEA); positive regulation of nitric oxide biosynthetic process (IEA); positive regulation of platelet-derived growth factor production (IEA); positive regulation of smooth muscle cell proliferation (IEA); positive regulation of smooth muscle contraction (IEA); positive regulation of synaptic plasticity (IEA); positive regulation of synaptic transmission, glutamatergic (IEA); positive regulation of transforming growth factor beta production (IEA); positive regulation of vasoconstriction (IEA); positive regulation vascular endothelial growth factor production (IEA); prostaglandin biosynthetic process (IDA); regulation of blood pressure (IMP); regulation of cell proliferation (IGI); response to drug (IEA); response to estradiol (IEA); response to fatty acid (IEA); response to fructose (IEA); response to glucocorticoid (IEA); response to lipopolysaccharide (IEA); response to lithium ion (IEA); response to manganese ion (IEA); response to oxidative stress (IEA); response to tumor necrosis factor (IEA); response to vitamin D (IEA); sensory perception of pain (IEA)
GO component: cytoplasm (IDA); endoplasmic reticulum (IEA); membrane (IEA); neuron projection (IDA); protein complex (IEA)
Domains: Epidermal growth factor-like domain; Haem peroxidase, animal; Haem_peroxidase; Prostaglandin G/H synthase 2